# NsrR regulon

Organism: Acidovorax sp. JS42
Source: RegPrecise 3
Regulator type: Transcription factor
Regulation mode: repressor
Size: 3 genes in 3 operons
Method: comparative genomics reconstruction; positions are relative to the first gene's start codon

Regulated operons:
- nsrR. Site: GATGAATATTTTATTCATT at -64 (score 5.4). Genes: nsrR (Ajs_3163): Nitrite-sensitive transcriptional repressor NsrR.
- nnrS. Site: TATTCATGTAAAATGAATC at -49 (score 4.2). Genes: nnrS (Ajs_2847): NnrS protein involved in response to NO.
- dnrN. Site: AATGAATAAAATATTCATC at -44 (score 5.4). Genes: dnrN (Ajs_3164): Nitric oxide-dependent regulator DnrN or NorA.

Biological process: Nitrosative stress response
Effector: Nitric oxide
Regulator family: Rrf2
Regulator locus tag: Ajs_3163
Regulog: NsrR - Comamonadaceae
